alpha-D-ribose 1-phosphate(2-) (Homo sapiens): relations recorded in Recon X
The pairs below are inferred automatically from reactions and complexes. Any citations are for those, not for the pair itself.

alpha-D-ribose 1-phosphate(2-) is produced from N-ribosylnicotinamide [PMID 9030766, 14704851]; adenosine [PMID 6087295, 9305963]; alpha-D-ribofuranose 5-phosphate; guanosine [PMID 2104852, 3029074, 6087295, 6771276, 9305963]; inosine [PMID 2104852, 3029074, 6087295, 6771276, 9305963, 14706628]; uridine [PMID 7488099, 11278417, 12084455, 12849978, 19291308]; xanthosine [PMID 6087295, 9305963].
alpha-D-ribose 1-phosphate(2-) is used to produce D-ribosylnicotinate; N-ribosylnicotinamide [PMID 9030766, 14704851]; adenosine [PMID 6087295, 9305963]; alpha-D-ribofuranose 5-phosphate; guanosine [PMID 2104852, 3029074, 6087295, 6771276, 9305963]; inosine [PMID 2104852, 3029074, 6087295, 6771276, 9305963, 14706628]; uridine [PMID 7488099, 11278417, 12084455, 12849978, 19291308]; xanthosine [PMID 6087295, 9305963].
alpha-D-ribose 1-phosphate(2-) reacts with 9H-xanthine [PMID 6087295, 9305963]; Nicotinate; Nicotinic acid; adenine [PMID 6087295, 9305963]; guanine [PMID 2104852, 3029074, 6087295, 6771276, 9305963]; hypoxanthine [PMID 2104852, 3029074, 6087295, 6771276, 9305963, 14706628]; nicotinamide [PMID 9030766, 14704851]; uracil [PMID 7488099, 11278417, 12084455, 12849978, 19291308].